Pathway: AMP biosynthesis via salvage pathway
Organism: Francisella tularensis subsp. tularensis (strain FSC 198)

Class: Purine metabolism

Sub-pathway: AMP from ADP
Step 1 of 1: Adenylate kinase, gene adk (FTF1161), UniProt Q14H66, EC 2.7.4.3
  AMP + ATP = 2 ADP [RHEA:12973]
  Location: Cytoplasm
  Function: Catalyzes the reversible transfer of the terminal phosphate group between ATP and AMP. Plays an important role in cellular energy homeostasis and in adenine nucleotide metabolism.
  Evidence for the pathway: by sequence model

Sub-pathway: AMP from adenine
Step 1 of 1: Adenine phosphoribosyltransferase, gene apt (FTF0078), UniProt Q14JZ2, EC 2.4.2.7
  AMP + diphosphate = 5-phospho-alpha-D-ribose 1-diphosphate + adenine [RHEA:16609]
  Location: Cytoplasm
  Function: Catalyzes a salvage reaction resulting in the formation of AMP, that is energically less costly than de novo synthesis.
  Evidence for the pathway: by sequence model
